Reaction: methoxy-meroacid-2-mycolate-ppm (MNXM19307) + H2O (WATER) = Polyprenyl-mannose (MNXM2417) + methoxy-meroacid-2-mycolate (MNXM8873)
Not balanced or not checked.
Compounds:
- methoxy-meroacid-2-mycolate-ppm (MNXM19307; seedM:cpd16962)
- H2O (WATER; mnx:WATER), H2O, charge 0, SMILES [H]O[H]
- Polyprenyl-mannose (MNXM2417; seedM:cpd16973)
- methoxy-meroacid-2-mycolate (MNXM8873; seedM:cpd16961)

The same reaction in each source database:
- ModelSEED: H+ + methoxy-meroacid-2-mycolate + Polyprenyl-mannose = H2O + methoxy-meroacid-2-mycolate-ppm

Names: PPM-mycolate-synthase; PPMMS5

Source identifiers: ModelSEED rxn13525
MetaNetX MNXR137566
